Curated chemical-gene interactions, Comparative Toxicogenomics Database
Organism: Caenorhabditis elegans

The compound results in increased expression of mRNA:
- acs-2, ajm-1, aqp-2, B0228.6, bath-10, C05B5.4, C06B8.7, C07D10.5, C08F1.10, C16H3.3, C17F4.7, C33D9.5, C33D9.6, C35E7.5, C39B5.2, C40A11.4, C49G7.12, cav-1, cdc-14, ced-11, ceh-20, ceh-32, ceh-43, ceh-5, ces-2, cfz-2, cht-1, cki-1, clec-196, clec-266, clec-60, cpg-20, cpg-24, cutl-16, cutl-20, cutl-24, cutl-29, cutl-9, dlg-1, dpy-14, dsh-1, EEED8.15, efl-3, eya-1, F13E9.11, F20C5.6, F27C1.1, F35D2.3, F36H5.4, F36H5.8, F39E9.7, F40G9.5, F53B3.5, F53C3.3, F55C9.3, F55C9.5, F57G12.1, F58A6.9, fbxb-101, fbxb-102, fbxb-66, fbxb-88, fbxc-40, fkh-8, flp-15, fmi-1, gadr-3, gsp-3, ham-1, hch-1, hil-7, his-24, hmg-6, igcm-1, igcm-3, igcm-4, ins-2, irg-2, K01A2.3, K05C4.9, K06A5.2, klp-11, lam-1, lam-3, lpr-3, ltd-1, mls-2, mlt-11, mnp-1, mps-2, msd-2, msd-4, msp-142, msp-152, msp-19, msp-3, msp-31, msp-33, msp-36, msp-38, msp-40, msp-45, msp-49, msp-50, msp-53, msp-55, msp-56, msp-59, msp-63, msp-64, msp-65, msp-74, msp-76, msp-77, msp-78, msp-81, nac-2, ncam-1, ncx-3, nhr-11, noah-1, noah-2, nspd-2, nspd-4, odc-1, ptr-22, ptrg-1, pugs-8, rig-5, rsf-1, skr-21, sox-2, sptf-1, sqst-1, sqt-3, ssp-16, ssq-3, T02E9.5, T09B4.5, T14B4.19, T28B8.1, tbb-4, tir-1, tln-1, unc-129, unc-39, unc-44, W03G11.4, W04A8.4, W05H12.2 (PMID 25804201)
- wdfy-3, wrt-10, Y106G6G.4, Y110A2AL.4, Y11D7A.3, Y41D4A.3, Y43F8B.2, Y58A7A.4, Y58A7A.5, Y59H11AM.1, Y82E9BR.17, zig-4, zip-8, ZK512.1 (PMID 25804201)

The compound results in decreased expression of mRNA:
- B0024.4, F49E12.10 (PMID 25804201)

Compound: 4-hydroxyphenylethanol (MeSH C011867)
